Curated chemical-gene interactions, Comparative Toxicogenomics Database
Organism: Dugesia japonica

Effects on cell and tissue processes:
- [Glyphosate affects lipid catabolic process] which affects the abundance of the compound (PMID 32088881)

Compound: Malondialdehyde (MeSH D008315)
